Pathway: L-arabinose degradation via L-ribulose
Organism: Aeromonas salmonicida (strain A449)

Class: Carbohydrate degradation

Sub-pathway: D-xylulose 5-phosphate from L-arabinose (bacterial route)
Step 1 of 3: L-arabinose isomerase, gene araA (ASA_2399), UniProt A4SNH3, EC 5.3.1.4
  beta-L-arabinopyranose = L-ribulose [RHEA:14821]
  Cofactors: Mn(2+)
  Evidence for the pathway: by sequence model
